EDNRA
Organism: Homo sapiens
Protein name: Endothelin-1 receptor

Receptors in cell-cell communication lists:
1. GNA11 (Guanine nucleotide-binding protein subunit alpha-11): listed by Cellinker (via LIANA)
2. GNAI2 (Guanine nucleotide-binding protein G(i) subunit alpha-2): listed by Cellinker (via LIANA); most lists have ligand and receptor the other way round